Proposed mechanism by which [6]-shogaol inhibits melanin biosynthesis
[6]-Shogaol Inhibits α-MSH-Induced Melanogenesis through the Acceleration of ERK and PI3K/Akt-Mediated MITF Degradation. Huey-Chun Huang, et al. Biomed Res Int. 2014;2014:842569. PMC4090493, F6

The proposed mechanism by which [6]-shogaol inhibits melanin biosynthesis. Cartoon shows that [6]-shogaol decreases expression of MITF in B16 Cells. The suppressive effect of [6]-shogaol on melanin synthesis was induced through ERK and Akt activation. Suppression of the ERK or AKT pathway diminishes [6]-shogaol-induced inhibition of melanin synthesis. Moreover, [6]-shogaol inhibits melanin synthesis via proteasomal degradation of MITF.

Candidate Homo sapiens genes, from OCR of the figure and alias matching: MC1R, MITF, TF
